GLUTAMATE METABOLISM in Cricetulus griseus
Subsystem of iCHOv1, a genome-scale metabolic model of Cricetulus griseus. It holds 15 reactions and 13 genes.

1. Carbamoyl-phosphate synthase (ammonia) (mitochondria, EC 6.3.4.16, 6.3.5.5
   2 ATP + Bicarbonate + Ammonium -> 2 ADP + Carbamoyl phosphate + 2 H+ + Phosphate  (mitochondria)
   Genes: Cps1

2. L-alanine transaminase, EC 2.6.1.2
   2-Oxoglutarate + L-Alanine <-> L-Glutamate + Pyruvate  (cytosol)
   Genes: Gpt or Gpt2

3. Glutamine synthetase, EC 6.3.1.2
   ATP + L-Glutamate + Ammonium -> ADP + L-Glutamine + H+ + Phosphate  (cytosol)
   Genes: Glul

4. Glutaminase, EC 6.3.5.2, 4.3.3.6, 6.3.5.5, 1.4.7.1, 6.3.5.4, 3.5.1.2, 6.3.4.2, 1.4.1.13, 3.5.1.38
   L-Glutamine + H2O -> L-Glutamate + Ammonium  (cytosol)

5. Glutamate Decarboxylase, EC 4.1.1.15
   L-Glutamate + H+ -> 4-Aminobutanoate + CO2  (cytosol)
   Genes: Gad1 or Gad2

6. Glutaminase (mitochondrial), EC 6.3.5.2, 4.3.3.6, 6.3.5.5, 1.4.7.1, 6.3.5.4, 3.5.1.2, 6.3.4.2, 1.4.1.13, 3.5.1.38
   L-Glutamine + H2O -> L-Glutamate + Ammonium  (mitochondria)
   Genes: Gls or Gls2

7. 4-aminobutyrate transaminase, reversible (mitochondrial), EC 2.6.1.19
   4-Aminobutanoate + 2-Oxoglutarate <-> L-Glutamate + Succinic semialdehyde  (mitochondria)
   Genes: Abat

8. Glutamate dehydrogenase, mitochondria, EC 1.4.1.3, 1.4.1.2, 1.4.1.4
   L-Glutamate + H2O + NAD+ <-> 2-Oxoglutarate + H+ + NADH + Ammonium  (mitochondria)
   Genes: Glud1

9. Glutamate dehydrogenase (NADP), mitochondrial, EC 1.4.1.13, 1.4.1.3, 1.4.1.4
   L-Glutamate + H2O + NADP+ <-> 2-Oxoglutarate + H+ + NADPH + Ammonium  (mitochondria)
   Genes: Glud1

10. Succinate-semialdehyde:NAD+ oxidoreductase, mitochondria, EC 1.2.1.16, 1.2.1.24
   H2O + NAD+ + Succinic semialdehyde <-> 2 H+ + NADH + Succinate  (mitochondria)
   Genes: Aldh5a1

11. Succinate-semialdehyde:NADP+ oxidoreductase Glutamate metabolism / Tyrosine metabolism / Butanoate metabolism EC:1.2.1.16, EC 1.2.1.79
   H2O + NADP+ + Succinic semialdehyde <-> 2 H+ + NADPH + Succinate  (mitochondria)

12. Glutathione oxidoreductase, EC 1.8.1.7
   Oxidized glutathione + H+ + NADPH -> 2 Reduced glutathione + NADP+  (cytosol)
   Genes: Gsr

13. Glutathione oxidoreductase, EC 1.8.1.7
   Oxidized glutathione + H+ + NADPH -> 2 Reduced glutathione + NADP+  (mitochondria)
   Genes: Gsr

14. 1 pyrroline 5 carboxylate dehydrogenase  mitochondrial, EC 1.5.1.12, 1.2.1.88
   1-Pyrroline-5-carboxylate + 2 H2O + NAD+ -> L-Glutamate + H+ + NADH  (mitochondria)
   Genes: Aldh4a1

15. 4-Aminobutyraldehyde:NAD+ oxidoreductase, EC 1.2.1.3
   4-Aminobutanal + H2O + NADP+ <-> 4-Aminobutanoate + 2 H+ + NADPH  (mitochondria)

Genes: Abat, Cps1, Gpt, Gpt2, Glul, Gad1, Gad2, Glud1, Gls, Gls2, Gsr, Aldh4a1, Aldh5a1